Quercetin
Oncorhynchus mykiss, Comparative Toxicogenomics Database, MeSH D011794

Quercetin binds to protein:
- ESR1 (PMID 11162928)
